# NAD+---protein-arginine ADP-ribosyltransferase
EC 2.4.2.31
Class: Transferases > Glycosyltransferases > Pentosyltransferases
Systematic name: NAD+:protein-L-arginine ADP-D-ribosyltransferase
Also called: ADP-ribosyltransferase; mono(ADP-ribosyl)transferase; NAD+:L-arginine ADP-D-ribosyltransferase; NAD(P)+-arginine ADP-ribosyltransferase; NAD(P)+:L-arginine ADP-D-ribosyltransferase; mono-ADP-ribosyltransferase; ART; ART1; ART2; ART3; ART4; ART5; ART6; ART7; NAD(P)+---protein-arginine ADP-ribosyltransferase; NAD(P)+:protein-L-arginine ADP-D-ribosyltransferase

Reaction:
- NAD+ + protein L-arginine = nicotinamide + Nomega-(ADP-D-ribosyl)-protein-L-arginine

Reactions in KEGG:
- NAD+ + Protein-L-arginine <=> Nicotinamide + Protein-omega-N-(ADP-D-ribosyl)-L-arginine (R00555)

Substrates:
- NAD+; protein L-arginine

Products:
- nicotinamide; Nomega-(ADP-D-ribosyl)-protein-L-arginine

Comment:
- Protein mono-ADP-ribosylation is a reversible post-translational modification that plays a role in the regulation of cellular activities [4]. Arginine residues in proteins act as acceptors. Free arginine, agmatine [(4-aminobutyl)guanidine], arginine methyl ester and guanidine can also do so. The enzyme from some, but not all, species can also use NADP+ as acceptor (giving rise to Nomega-[(2'-phospho-ADP)-D-ribosyl]-protein-L-arginine as the product), but more slowly [1,5]. The enzyme catalyses the NAD+-dependent activation of EC 4.6.1.1, adenylate cyclase. Some bacterial enterotoxins possess similar enzymic activities. (cf. EC 2.4.2.36 NAD+---diphthamide ADP-ribosyltransferase).

Orthologs:
- ADP-ribosyltransferase 4 (ART4, DO, K06717): human ART4
- ADP-ribosyltransferase 1 (ART1, CD296, K06716): human ART1
- ADP-ribosyltransferase 3 (ART3, K00775): human ART3
- ADP-ribosyltransferase 5 (ART5, K19977): human ART5
- ADP-ribosyltransferase 2 / NAD+ glycohydrolase (ART2, RT6, K19980)
- Straboviridae NAD--protein ADP-ribosyltransferase ModB (modB, K26035)
- Straboviridae NAD--protein ADP-ribosyltransferase ModA (modA, K26034)
- Straboviridae NAD(+)--arginine ADP-ribosyltransferase (alt, K26033)

History:
- EC 2.4.2.31 created 1984, modified 1990, modified 2006

References:
- Moss J et al. Substrate specificity and partial purification of a stereospecific NAD- and guanidine-dependent ADP-ribosyltransferase from avian erythrocytes. J Biol Chem 254:8891-4 (1979) PMID:225315
- Moss J et al. Isolation and properties of an NAD- and guanidine-dependent ADP-ribosyltransferase from turkey erythrocytes. J Biol Chem 255:5838-40 (1980) PMID:6247348
- Ueda K and Hayaishi O. ADP-ribosylation. Annu Rev Biochem 54:73-100 (1985) PMID:3927821
- Corda D and Di Girolamo M. Functional aspects of protein mono-ADP-ribosylation. EMBO J 22:1953-8 (2003) PMID:12727863
- Paone G et al. ADP-ribosyltransferase-specific modification of human neutrophil peptide-1. J Biol Chem 281:17054-60 (2006) PMID:16627471
